Schematic summary to test for dependence of IP-1 toxicity on cell cycle arrest
An Antimicrobial Peptide Induces FIG1-Dependent Cell Death During Cell Cycle Arrest in Yeast. Vladimir J. Arellano, et al. Front Microbiol. 2018;9:1240. PMC6010521, F9

Schematic summary to test for dependence of IP-1 toxicity on cell cycle arrest. The image shows every aspect of the experimental system that was tested in our work. Our experimental results (R) show that IP-1 induces cell death only when cells are arrested in their cell cycle. To test this, the pheromone pathway was affected at different steps (e.g., S1, S2, etc.). For instance, IP-1 (red structure) was altered in its ability to bind Ste2p (green structure) and reduce the pheromone-like activity of IP-1 (indicated by S1). Also, different molecules were used to induce cell cycle arrest in G0/G1 or M phases: IP-1, α-pheromone, NaCl, NM-PPI, or nocodazole. Gene null mutants in the MAPK pathway (e.g., STE50, STE7) and other cellular programs induced by the pheromone (autophagy, filamentous growth) were tested for their participation in IP-1-induced cell death. The image indicates the inside and outside of the cell as well as the cell membrane. Broken arrow lines represent putative relationships of FIG1 that may be relevant in IP-1-induced cell death.

Automatic matches of the figure's words to Homo sapiens gene names (unchecked): MAPK14, MAPK8, MAPK11, IKBKG, MAPK10, MAPK1, MAPK3, TCF23, TCEA1, MAPK9, MAPK12, MAPK13
